Betamethasone
Sus scrofa, Comparative Toxicogenomics Database, MeSH D001623

Betamethasone results in increased expression of protein:
- HMOX2 (PMID 11698254)

Betamethasone results in decreased expression of protein:
- PTGS2 (PMID 11698254)
